KP of tryptophan metabolism up to the quinolinic acid and picolinic acid steps
Multiple roles of haem in cystathionine β-synthase activity: implications for hemin and other therapies of acute hepatic porphyria. Abdulla A.-B. Badawy. Biosci Rep. 2021 Jul 30;41(7):BSR20210935. PMC8298261, F3

Adapted here from Figure 1 in [] [Badawy, A.A.-B. (2017) Kynurenine pathway of tryptophan metabolism: regulatory and functional aspects. Int. J. Tryptophan Res.10: 1–20. https://doi.org/10.1177/1178646917691938]. Metabolites highlighted in yellow are reactants and products of PLP-dependent enzymes.

Automatic matches of the figure's words to Homo sapiens gene names (unchecked): IDO1, KMO
